hsa-miR-3653-5p
Mus musculus, miRTarBase

Content: experimentally tested microRNA to target interactions; genes are those of the organism named

Weak evidence from HITS-CLIP聽, PMID 24038734 (1):
Fam120c
